A KEGG ortholog group

Functional classification
  KEGG Orthology (KO) > Not Included in Pathway or Brite > Unclassified: metabolism > Enzymes with EC numbers
  Enzymes > 1. Oxidoreductases > 1.13  Acting on single donors with incorporation of molecular oxygen (oxygenases) > 1.13.11  With incorporation of two atoms of oxygen > 1.13.11.94  this ortholog

The ortholog described above: 4-vinylguaiacol dioxygenase
KEGG ortholog K27873
Symbol: ADO, cso
EC: 1.13.11.94

Cross-references
  COG: COG3670

References
  Furuya T et al. A coenzyme-independent decarboxylase/oxygenase cascade for the efficient synthesis of vanillin. Chembiochem 15:2248-54 (2014) doi:10.1002/cbic.201402215
  Ni J et al. A Coenzyme-Free Biocatalyst for the Value-Added Utilization of Lignin-Derived Aromatics. J Am Chem Soc 140:16001-16005 (2018) doi:10.1021/jacs.8b08177
